Regulon: TLP3 regulon
Species: Arabidopsis thaliana
Database: AGRIS AtRegNet
Regulator gene: AT2G47900, tubby like protein 3

Targets (1):
- VND7 (AT1G71930), vascular related NAC-domain protein 7: direct, Taylor-Teeples et al. 2014, PMID 25533953
